NTMT1 (methyltransferase like 11A)
Signalling relations curated in SPIKE. Organism: Homo sapiens.

- Upstream: MYC activates (+) NTMT1 by transcription regulation. MYC putative target genes [Zeller 2006, PMID 17093053]
- Interacts with: IKBKE (Y2H) [PMID 17145710, 17353931]; DIS3 (Y2H) [PMID 15231747]